Reaction: 9 diphosphate + all-trans-dodecaprenyl diphosphate = (2E,6E)-farnesyl diphosphate + 9 isopentenyl diphosphate
Mass and charge balanced.
Compounds:
- diphosphate (MNXM11; chebi:33019), HO7P2, charge -3, SMILES [H]OP(=O)([O-])OP(=O)([O-])[O-]
- all-trans-dodecaprenyl diphosphate (MNXM726929; chebi:84602), C60H97O7P2, charge -3, SMILES CC(C)=CCC/C(C)=C/CC/C(C)=C/CC/C(C)=C/CC/C(C)=C/CC/C(C)=C/CC/C(C)=C/CC/C(C)=C/CC/C(C)=C/CC/C(C)=C/CC/C(C)=C/CC/C(C)=C/COP(=O)([O-])OP(=O)([O-])[O-]
- (2E,6E)-farnesyl diphosphate (MNXM1363833; chebi:175763), C15H25O7P2, charge -3, SMILES CC(C)=CCC/C(C)=C/CC/C(C)=C/COP(=O)([O-])OP(=O)([O-])[O-]
- isopentenyl diphosphate (MNXM83; chebi:128769), C5H9O7P2, charge -3, SMILES C=C(C)CCOP(=O)([O-])OP(=O)([O-])[O-]

The same reaction in each source database:
- MetaCyc: (2E,6E)-farnesyl diphosphate + 9 3-methylbut-3-en-1-yl diphosphate => all-trans-dodecaprenyl diphosphate + 9 diphosphate
- ModelSEED: 9 Isopentenyldiphosphate + Farnesyldiphosphate = 9 PPi + 9 H+ + all-trans-dodecaprenyl diphosphate

Names: trans-undecaprenyltranstransferase; RXN-9139.c
EC numbers: 2.5.1; 2.5.1.-
Source identifiers: MetaCyc RXN-9139, ModelSEED rxn25384
MetaNetX MNXR122653
